# HOP2-MND1 recombination assembly factor complex
Organism: Homo sapiens
Complex Portal accession: CPX-6661
Also called: TBPIP-MND1 complex
Assembly: Heterodimer

Recombinase cofactor complex that activates both RAD51 (Q06609)- and DMC1 (Q14565)-mediated homologous pairing during homologous recombination. Acts to stabilize the presynaptic filament, a right-handed helical nucleoprotein strand generated by RAD51 and DMC1 from single-stranded DNA derived from the nucleolytic processing of a primary lesion. The HOP2-MND1 complex synergizes with the filament to assemble the synaptic complex, and promotes DMC1-/RAD51-mediated strand exchange between the presynaptic filament and recombining double-stranded DNA to form a D-loop, acting with RAD54L (Q92698), a nucleosome remodeler, to promote homologous pairing with the nucleosomal double-stranded DNA.

Gene Ontology: reciprocal meiotic recombination (GO:0007131); double-stranded DNA binding (GO:0003690); homologous chromosome pairing at meiosis (GO:0007129)

Components:
- MND1 (Meiotic nuclear division protein 1 homolog, UniProt Q9BWT6), 1 copy
- PSMC3IP (Homologous-pairing protein 2 homolog, UniProt Q9P2W1), 1 copy

Reactome: R-HSA-913509
hu.MAP: huMAP3_01524.1
Evidence: physical interaction evidence used in manual assertion (ECO:0000353); intact:EBI-26962815
References: PMID 16407260, PMID 24943459